4'-hydroxydiclofenac
Rattus norvegicus, Comparative Toxicogenomics Database, MeSH C108036

Interactions in context:
- TNF protein results in increased susceptibility to 4'-hydroxydiclofenac (PMID 23939143)

Effects on cell and tissue processes:
- [Ketoconazole results in decreased xenobiotic metabolic process] which results in decreased chemical synthesis of 4'-hydroxydiclofenac, in Hepatocytes, Cells, Cultured (PMID 12763371)
- [[mHA11 affects xenobiotic metabolic process] which results in decreased metabolism of Diclofenac] which results in decreased abundance of 4'-hydroxydiclofenac, in Microsomes, Liver (PMID 31145889)
- [Tranylcypromine results in decreased xenobiotic metabolic process] which results in decreased chemical synthesis of 4'-hydroxydiclofenac, in Hepatocytes, Cells, Cultured (PMID 12763371)
